Plant Extracts (part 2 of 6)
Rattus norvegicus, Comparative Toxicogenomics Database, MeSH D010936

- Plant Extracts inhibits the reaction [Ethanol results in increased activity of CYP2E1 protein] (PMID 22525864)
- Plant Extracts promotes the reaction [Acrylonitrile results in increased expression of CYP2E1 mRNA] (PMID 26332274)
- Plant Extracts inhibits the reaction [Carbon Tetrachloride results in decreased expression of CYP3A23-3A1 protein] (PMID 21224420)
- Plant Extracts inhibits the reaction [Carbon Tetrachloride results in increased expression of CYP3A23-3A1 mRNA] (PMID 21224420)
- Plant Extracts inhibits the reaction [Paclitaxel results in increased expression of CYP3A4 protein] (PMID 15918522)
- Plant Extracts inhibits the reaction [Acrolein promotes the reaction [Isoproterenol results in increased expression of DDIT3 mRNA]] (PMID 29414845)
- Plant Extracts inhibits the reaction [[Acrolein results in increased susceptibility to Isoproterenol] which results in increased expression of DDIT3 protein] (PMID 29414845)
- Plant Extracts inhibits the reaction [[Diethylnitrosamine co-treated with Carbon Tetrachloride] results in increased phosphorylation of EGFR protein] (PMID 29923357)
- Plant Extracts inhibits the reaction [Carbon Tetrachloride results in decreased expression of EPHX1 mRNA] (PMID 21994235)
- Plant Extracts inhibits the reaction [cobaltous chloride results in increased expression of EPO mRNA] (PMID 30551423)
- [Plant Extracts co-treated with Aluminum Chloride] results in increased expression of ESR2 mRNA (PMID 28552514)
- Plant Extracts inhibits the reaction [Fructose results in increased expression of FADD protein] (PMID 33475235)
- Plant Extracts inhibits the reaction [Cyclophosphamide results in increased expression of FAS mRNA] (PMID 25446862)
- Plant Extracts inhibits the reaction [Fructose results in increased expression of FAS protein] (PMID 33475235)
- Plant Extracts inhibits the reaction [Dietary Fats results in increased expression of FASN mRNA] (PMID 23365609, 30643537)
- Plant Extracts inhibits the reaction [Dietary Fats results in increased expression of FASN protein] (PMID 23026700)
- Plant Extracts inhibits the reaction [Lipopolysaccharides results in increased expression of FGF2 protein] (PMID 27098997)
- Plant Extracts inhibits the reaction [[Diethylnitrosamine co-treated with Carbon Tetrachloride] results in increased expression of FOS mRNA] (PMID 29923357)
- Plant Extracts inhibits the reaction [Chlorpyrifos results in decreased secretion of FSHB protein] (PMID 31823260)
- Plant Extracts inhibits the reaction [Fenitrothion promotes the reaction [Potassium Dichromate results in increased secretion of FSHB protein]] (PMID 30578656)
- Plant Extracts inhibits the reaction [Fenitrothion results in increased secretion of FSHB protein] (PMID 30578656)
- Plant Extracts inhibits the reaction [Potassium Dichromate promotes the reaction [Fenitrothion results in increased secretion of FSHB protein]] (PMID 30578656)
- Plant Extracts inhibits the reaction [Potassium Dichromate results in increased secretion of FSHB protein] (PMID 30578656)
- Plant Extracts inhibits the reaction [Streptozocin results in decreased activity of G6PC1 protein] (PMID 26616445)
- Plant Extracts inhibits the reaction [Streptozocin results in increased expression of G6PC1 mRNA] (PMID 27038876)
- Plant Extracts inhibits the reaction [Cadmium Chloride results in decreased activity of G6PD protein] (PMID 23961183)
- Plant Extracts inhibits the reaction [[Diethylnitrosamine co-treated with Phenobarbital] results in decreased activity of G6PD protein] (PMID 16188247)
- Plant Extracts inhibits the reaction [[Malathion co-treated with Carbaryl] results in increased activity of G6PD protein] (PMID 27214522)
- Plant Extracts inhibits the reaction [Streptozocin results in decreased expression of GCK mRNA] (PMID 27038876)
- 2-(4-morpholinyl)-8-phenyl-4H-1-benzopyran-4-one inhibits the reaction [Plant Extracts results in increased expression of GCLC mRNA] (PMID 20399244)
- Plant Extracts inhibits the reaction [Dimethylnitrosamine results in decreased expression of GCLC protein] (PMID 23485615)
- U 0126 inhibits the reaction [Plant Extracts results in increased expression of GCLC mRNA] (PMID 20399244)
- Plant Extracts inhibits the reaction [cobaltous chloride results in increased expression of GFAP protein] (PMID 30551423)
- Plant Extracts inhibits the reaction [Cadmium Chloride results in increased activity of GGT1 protein] (PMID 23961183)
- Plant Extracts inhibits the reaction [Diethylnitrosamine results in increased activity of GGT1 protein] (PMID 15563447)
- Plant Extracts inhibits the reaction [Hydrogen Peroxide results in decreased expression of GJA1 mRNA] (PMID 27154496)
- Plant Extracts inhibits the reaction [Hydrogen Peroxide results in increased phosphorylation of GJA1 protein] (PMID 27154496)
- Plant Extracts inhibits the reaction [Carbon Tetrachloride results in increased expression of GOT1 protein] (PMID 15095147)
- Plant Extracts inhibits the reaction [Diethylnitrosamine results in increased activity of GOT1 protein] (PMID 17034775)
- Plant Extracts inhibits the reaction [Sodium Nitrite results in increased activity of GOT1 protein] (PMID 25183945)
- Plant Extracts inhibits the reaction [tert-Butylhydroperoxide results in increased activity of GOT1 protein] (PMID 15212457)
- Plant Extracts inhibits the reaction [tert-Butylhydroperoxide results in increased expression of GOT1 protein] (PMID 15095147)
- Plant Extracts inhibits the reaction [Dietary Fats results in increased expression of GPAM mRNA] (PMID 23365609)
- Plant Extracts inhibits the reaction [6-hydroxy-5-((p- sulfophenyl)azo)-2-naphthalenesulfonic acid disodium salt results in increased activity of GPT protein] (PMID 25183945)
- Plant Extracts inhibits the reaction [Aluminum Chloride results in increased activity of GPT protein] (PMID 28552514)
- Plant Extracts inhibits the reaction [Arsenic results in increased activity of GPT protein] (PMID 30324125)
- Plant Extracts inhibits the reaction [Cadmium Chloride results in increased activity of GPT protein] (PMID 23961183, 25022247)
- Plant Extracts inhibits the reaction [Cadmium Chloride results in increased expression of GPT protein] (PMID 23717155)
- Plant Extracts inhibits the reaction [Carbofuran results in increased activity of GPT protein] (PMID 31334637, 31696704)
- Plant Extracts inhibits the reaction [Carbon Tetrachloride results in increased expression of GPT protein] (PMID 15095147)
- Plant Extracts inhibits the reaction [decamethrin results in increased expression of GPT protein] (PMID 28595958)
- Plant Extracts inhibits the reaction [[Dietary Fats co-treated with Streptozocin] results in increased activity of GPT protein] (PMID 29614383)
- Plant Extracts inhibits the reaction [[Diethylnitrosamine co-treated with Carbon Tetrachloride] results in increased activity of GPT protein] (PMID 29923357)
- Plant Extracts inhibits the reaction [[Diethylnitrosamine co-treated with Phenobarbital] results in increased activity of GPT protein] (PMID 28414157)
- Plant Extracts inhibits the reaction [Diethylnitrosamine results in increased activity of GPT protein] (PMID 17034775)
- Plant Extracts inhibits the reaction [fipronil results in increased activity of GPT protein] (PMID 32651782)
- Plant Extracts inhibits the reaction [Mercuric Chloride results in increased activity of GPT protein] (PMID 26215012)
- Plant Extracts inhibits the reaction [sodium arsenite results in increased expression of GPT protein] (PMID 29736388)
- Plant Extracts inhibits the reaction [Sodium Nitrite results in increased activity of GPT protein] (PMID 25183945)
- Plant Extracts inhibits the reaction [tert-Butylhydroperoxide results in increased activity of GPT protein] (PMID 15212457)
- Plant Extracts inhibits the reaction [tert-Butylhydroperoxide results in increased expression of GPT protein] (PMID 15095147)
- Plant Extracts inhibits the reaction [6-hydroxy-5-((p- sulfophenyl)azo)-2-naphthalenesulfonic acid disodium salt results in increased expression of GPX1 mRNA] (PMID 25183945)
- Plant Extracts inhibits the reaction [Acetic Acid results in decreased expression of GPX1 mRNA] (PMID 29518435)
- Plant Extracts inhibits the reaction [Chlorpyrifos results in decreased expression of GPX1 mRNA] (PMID 31823260)
- Plant Extracts inhibits the reaction [Rotenone results in increased activity of GPX1 protein] (PMID 17079513)
- Plant Extracts inhibits the reaction [Rotenone results in increased expression of GPX1 mRNA] (PMID 17070561, 17079513)
- Plant Extracts inhibits the reaction [Sodium Nitrite results in increased expression of GPX1 mRNA] (PMID 25183945)
- Plant Extracts inhibits the reaction [[Streptozocin co-treated with Coconut Oil co-treated with Cholesterol] results in decreased phosphorylation of GSK3B protein] (PMID 31877369)
- Plant Extracts inhibits the reaction [[Streptozocin co-treated with Dietary Fats] results in increased expression of GSK3B protein] (PMID 34922902)
- Plant Extracts inhibits the reaction [Streptozocin results in increased expression of GSK3B mRNA] (PMID 27038876)
- [Hexachlorocyclohexane co-treated with Dichlorvos co-treated with Plant Extracts] results in decreased activity of GSR protein (PMID 22224058)
- Plant Extracts inhibits the reaction [Acetic Acid results in decreased activity of GSR protein] (PMID 29518435)
- Plant Extracts inhibits the reaction [Acetic Acid results in decreased expression of GSR mRNA] (PMID 29518435)
- Plant Extracts inhibits the reaction [Aluminum Chloride results in decreased activity of GSR protein] (PMID 28552514)
- Plant Extracts inhibits the reaction [Aluminum results in decreased expression of GSR protein] (PMID 24486960)
- Plant Extracts inhibits the reaction [aroclor 1260 results in decreased expression of GSR protein] (PMID 27581792)
- Plant Extracts inhibits the reaction [Cadmium Chloride results in decreased activity of GSR protein] (PMID 23961183, 25265456)
- Plant Extracts inhibits the reaction [Chlorpyrifos results in decreased expression of GSR mRNA] (PMID 31823260)
- Plant Extracts inhibits the reaction [Chlorpyrifos results in decreased expression of GSR protein] (PMID 31823260)
- Plant Extracts inhibits the reaction [Creosote results in decreased activity of GSR protein] (PMID 25044495)
- Plant Extracts inhibits the reaction [Cyclophosphamide results in decreased activity of GSR protein] (PMID 25446862)
- Plant Extracts inhibits the reaction [Dichlorvos results in decreased activity of GSR protein] (PMID 22224058)
- Plant Extracts inhibits the reaction [[Diethylnitrosamine co-treated with Phenobarbital] results in decreased activity of GSR protein] (PMID 16188247)
- Plant Extracts inhibits the reaction [Doxorubicin results in decreased activity of GSR protein] (PMID 20146931)
- Plant Extracts inhibits the reaction [Ethanol results in decreased expression of GSR protein] (PMID 24296114)
- Plant Extracts inhibits the reaction [Fenitrothion promotes the reaction [Potassium Dichromate results in decreased expression of GSR protein]] (PMID 30578656)
- Plant Extracts inhibits the reaction [Fenitrothion results in decreased expression of GSR protein] (PMID 30578656)
- Plant Extracts inhibits the reaction [Hexachlorocyclohexane results in decreased activity of GSR protein] (PMID 22224058)
- Plant Extracts inhibits the reaction [Mercuric Chloride results in decreased activity of GSR protein] (PMID 26215012)
- Plant Extracts inhibits the reaction [Potassium Dichromate promotes the reaction [Fenitrothion results in decreased expression of GSR protein]] (PMID 30578656)
- Plant Extracts inhibits the reaction [Potassium Dichromate results in decreased expression of GSR protein] (PMID 30578656)
- Plant Extracts inhibits the reaction [Smoke results in decreased activity of GSR protein] (PMID 24257033)
- Plant Extracts inhibits the reaction [tert-Butylhydroperoxide results in decreased activity of GSR protein] (PMID 15212457)
- Plant Extracts inhibits the reaction [Lead results in decreased expression of GSTA4 protein] (PMID 22129743)
- Plant Extracts inhibits the reaction [[Diethylnitrosamine co-treated with 2-Acetylaminofluorene] results in increased expression of GSTP1 mRNA] (PMID 12497209)
- Plant Extracts inhibits the reaction [[Diethylnitrosamine co-treated with 2-Acetylaminofluorene] results in increased expression of GSTP1 protein] (PMID 12497209)
- Plant Extracts inhibits the reaction [Diethylnitrosamine results in increased expression of GSTP1 protein] (PMID 28804948)
- Plant Extracts inhibits the reaction [Cyclophosphamide results in increased activity of GUSB protein] (PMID 25451569)
- Plant Extracts inhibits the reaction [Streptozocin results in decreased expression of GYS1 mRNA] (PMID 27038876)
- Plant Extracts inhibits the reaction [cobaltous chloride results in increased expression of HIF1A mRNA] (PMID 30551423)
- 2-(4-morpholinyl)-8-phenyl-4H-1-benzopyran-4-one inhibits the reaction [Plant Extracts promotes the reaction [NFE2L2 protein binds to HMOX1 promoter]] (PMID 20399244)
- 2-(4-morpholinyl)-8-phenyl-4H-1-benzopyran-4-one inhibits the reaction [Plant Extracts results in increased expression of HMOX1 mRNA] (PMID 20399244)
- [Plant Extracts co-treated with Acetic Acid] results in increased expression of HMOX1 mRNA (PMID 29518435)
- Plant Extracts inhibits the reaction [[Diethylnitrosamine co-treated with Phenobarbital] results in decreased expression of HMOX1 mRNA] (PMID 28414157)
- Plant Extracts inhibits the reaction [Dimethylnitrosamine results in decreased expression of HMOX1 protein] (PMID 23485615)
- Plant Extracts inhibits the reaction [Smoke results in increased expression of HMOX1 mRNA] (PMID 24257033)
- Plant Extracts inhibits the reaction [Smoke results in increased expression of HMOX1 protein] (PMID 24257033)
- Plant Extracts promotes the reaction [NFE2L2 protein binds to HMOX1 promoter] (PMID 20399244)
- U 0126 inhibits the reaction [Plant Extracts promotes the reaction [NFE2L2 protein binds to HMOX1 promoter]] (PMID 20399244)
- U 0126 inhibits the reaction [Plant Extracts results in increased expression of HMOX1 mRNA] (PMID 20399244)
- [Plant Extracts co-treated with bisphenol A] affects the expression of HSD17B3 mRNA (PMID 29777495)
- [Plant Extracts co-treated with Diethylhexyl Phthalate] results in decreased expression of HSD17B3 mRNA (PMID 29777495)
- Plant Extracts inhibits the reaction [Thiamethoxam results in decreased expression of HSD3B1 mRNA] (PMID 34181816)
- Plant Extracts inhibits the reaction [Acrolein promotes the reaction [Isoproterenol results in increased expression of HSPA5 mRNA]] (PMID 29414845)
- Plant Extracts inhibits the reaction [[Acrolein results in increased susceptibility to Isoproterenol] which results in increased expression of HSPA5 protein] (PMID 29414845)
- Plant Extracts inhibits the reaction [Pilocarpine affects the reaction [mesulergine binds to HTR2C protein]] (PMID 19700373)
- Plant Extracts inhibits the reaction [Pilocarpine inhibits the reaction [mesulergine binds to HTR2C protein]] (PMID 19439326)
- Plant Extracts inhibits the reaction [Pilocarpine results in decreased expression of HTR2C mRNA] (PMID 19439326)
- Plant Extracts inhibits the reaction [Pilocarpine results in decreased expression of HTR2C protein] (PMID 19439326)
- Plant Extracts inhibits the reaction [Pilocarpine results in increased expression of HTR2C mRNA] (PMID 19700373)
- [Plant Extracts co-treated with Azoxymethane] results in decreased expression of IGF1 mRNA (PMID 23996930)
- [Plant Extracts co-treated with Azoxymethane] results in decreased expression of IGF1 protein (PMID 23996930)
- [Plant Extracts co-treated with Azoxymethane] results in decreased expression of IGF1R mRNA (PMID 23996930)
- Plant Extracts inhibits the reaction [Cyclophosphamide results in decreased expression of IL10 protein] (PMID 25451569)
- Plant Extracts inhibits the reaction [imidacloprid results in decreased expression of IL10 mRNA] (PMID 35398170)
- Plant Extracts inhibits the reaction [Acetic Acid results in increased expression of IL18 protein] (PMID 35595039)
- Plant Extracts inhibits the reaction [Acetic Acid results in increased expression of IL1B mRNA] (PMID 29518435)
- Plant Extracts inhibits the reaction [Acetic Acid results in increased expression of IL1B protein] (PMID 29518435, 35595039)
- Plant Extracts inhibits the reaction [Acrylonitrile results in increased expression of IL1B mRNA] (PMID 26332274)
- Plant Extracts inhibits the reaction [barium chloride results in increased expression of IL1B mRNA] (PMID 26732703)
- Plant Extracts inhibits the reaction [Carbon Tetrachloride results in increased expression of IL1B mRNA] (PMID 17157831)
- Plant Extracts inhibits the reaction [Chlorpyrifos results in increased expression of IL1B mRNA] (PMID 31823260)
- Plant Extracts inhibits the reaction [Chlorpyrifos results in increased expression of IL1B protein] (PMID 31823260)
- Plant Extracts inhibits the reaction [Cyclophosphamide results in increased expression of IL1B protein] (PMID 25451569)
- Plant Extracts inhibits the reaction [Freund's Adjuvant results in increased expression of IL1B protein] (PMID 19330884)
- Plant Extracts inhibits the reaction [imidacloprid results in increased expression of IL1B mRNA] (PMID 35398170)
- Plant Extracts inhibits the reaction [Lead results in increased expression of IL1B protein] (PMID 22129743)
- Plant Extracts inhibits the reaction [Sodium Fluoride results in increased expression of IL1B protein] (PMID 34089294)
- Plant Extracts inhibits the reaction [Streptozocin results in increased expression of IL1B mRNA] (PMID 25635252)
- [Dietary Fats co-treated with Streptozocin co-treated with Plant Extracts] affects the expression of IL6 protein (PMID 21439094)
- [Flavonoids co-treated with Plant Extracts] inhibits the reaction [Ethylene Glycol results in increased expression of IL6 protein] (PMID 27241030)
- Plant Extracts inhibits the reaction [barium chloride results in increased expression of IL6 mRNA] (PMID 26732703)
- Plant Extracts inhibits the reaction [Cisplatin results in increased expression of IL6 mRNA] (PMID 25640527)
- Plant Extracts inhibits the reaction [[Diethylnitrosamine co-treated with Phenobarbital] results in increased expression of IL6 protein] (PMID 28414157)
- Plant Extracts inhibits the reaction [Diethylnitrosamine results in increased expression of IL6 protein] (PMID 28804948)
- Plant Extracts inhibits the reaction [Ethanol results in increased expression of IL6 protein] (PMID 22525864)
- Plant Extracts inhibits the reaction [imidacloprid results in increased expression of IL6 mRNA] (PMID 35398170)
- Plant Extracts inhibits the reaction [sodium arsenite results in increased expression of IL6 protein] (PMID 26085057)
- Plant Extracts inhibits the reaction [Sodium Fluoride results in increased expression of IL6 protein] (PMID 34089294)
- Plant Extracts inhibits the reaction [[Streptozocin co-treated with Dietary Fats] results in increased expression of IL6 protein] (PMID 34922902)
- [Sodium Selenite co-treated with Plant Extracts] inhibits the reaction [sodium arsenite results in increased expression of IL6 protein] (PMID 26085057)
- [Glucose co-treated with Plant Extracts] results in increased secretion of INS1 protein (PMID 19393637)
- [Plant Extracts co-treated with glimepiride] inhibits the reaction [Streptozocin results in decreased expression of INS1 protein] (PMID 26721197)
- Plant Extracts inhibits the reaction [[Dietary Fats co-treated with Streptozocin] results in increased secretion of INS1 protein] (PMID 29614383)
- Plant Extracts inhibits the reaction [Dietary Fats results in increased expression of INS1 protein] (PMID 23365609)
- Plant Extracts inhibits the reaction [[Streptozocin co-treated with Coconut Oil co-treated with Cholesterol] results in increased expression of INS1 protein] (PMID 31877369)
- Plant Extracts inhibits the reaction [Streptozocin results in decreased expression of and results in decreased secretion of INS1 protein] (PMID 26616445)
- Plant Extracts inhibits the reaction [Streptozocin results in decreased expression of INS1 protein] (PMID 25635252, 26721197, 27038876)
- Plant Extracts inhibits the reaction [Streptozocin results in decreased secretion of INS1 protein] (PMID 21799698)
- Plant Extracts inhibits the reaction [[Dietary Fats co-treated with Streptozocin] results in decreased expression of INSR mRNA] (PMID 29614383)
- Plant Extracts inhibits the reaction [[Dietary Fats co-treated with Streptozocin] results in decreased expression of INSR protein] (PMID 29614383)
- Plant Extracts inhibits the reaction [aroclor 1260 results in decreased expression of LDHC protein] (PMID 27581792)
- Plant Extracts inhibits the reaction [Dietary Fats results in increased expression of LEP protein] (PMID 23365609)
- Plant Extracts inhibits the reaction [Chlorpyrifos results in decreased secretion of LHB protein] (PMID 31823260)
- Plant Extracts inhibits the reaction [Thiamethoxam results in increased expression of LHCGR mRNA] (PMID 34181816)
- Plant Extracts inhibits the reaction [Dietary Fats results in decreased expression of LIPE mRNA] (PMID 23365609)
- Plant Extracts inhibits the reaction [Dietary Fats results in increased expression of LPL mRNA] (PMID 23365609)
- Plant Extracts inhibits the reaction [imidacloprid results in decreased activity of LYZ protein] (PMID 35398170)
- Plant Extracts inhibits the reaction [cobaltous chloride results in increased expression of MAOA mRNA] (PMID 30551423)
- Plant Extracts inhibits the reaction [Smoke results in decreased activity of MAOA protein] (PMID 24257033)
- Plant Extracts inhibits the reaction [Smoke results in decreased activity of MAOB protein] (PMID 24257033)
- Plant Extracts inhibits the reaction [[Dietary Fats co-treated with Diethylnitrosamine] results in increased phosphorylation of MAPK1 protein] (PMID 19551842)
- Plant Extracts inhibits the reaction [[Diethylnitrosamine co-treated with Carbon Tetrachloride] results in increased phosphorylation of MAPK1 protein] (PMID 29923357)
- Plant Extracts inhibits the reaction [Hydrogen Peroxide results in increased phosphorylation of MAPK1 protein] (PMID 27154496)
- Plant Extracts inhibits the reaction [Lead results in decreased phosphorylation of MAPK1 protein] (PMID 22129743)
- Plant Extracts inhibits the reaction [Lipopolysaccharides results in increased phosphorylation of MAPK1 protein] (PMID 27098997)
- Plant Extracts results in increased phosphorylation of and results in increased activity of MAPK1 protein (PMID 20399244)
- Plant Extracts inhibits the reaction [Acetic Acid results in increased expression of MAPK14 mRNA] (PMID 29518435)
- Plant Extracts inhibits the reaction [[Diethylnitrosamine co-treated with Carbon Tetrachloride] results in increased phosphorylation of MAPK3 protein] (PMID 29923357)
- Plant Extracts inhibits the reaction [Hydrogen Peroxide results in increased phosphorylation of MAPK3 protein] (PMID 27154496)
- Plant Extracts inhibits the reaction [Lead results in decreased phosphorylation of MAPK3 protein] (PMID 22129743)
- Plant Extracts inhibits the reaction [Lipopolysaccharides results in increased phosphorylation of MAPK3 protein] (PMID 27098997)
- Plant Extracts results in increased phosphorylation of and results in increased activity of MAPK3 protein (PMID 20399244)
- [Plant Extracts co-treated with Azoxymethane] results in increased expression of MIR126 mRNA (PMID 23996930)
- Plant Extracts inhibits the reaction [Acetic Acid results in decreased expression of MIR223 mRNA] (PMID 35595039)
- [Carbon Tetrachloride co-treated with Plant Extracts] results in increased expression of MMP13 mRNA (PMID 17157831)
- Plant Extracts inhibits the reaction [Dimethylnitrosamine results in increased expression of MMP13 mRNA] (PMID 23485615)
- Plant Extracts affects the expression of and affects the activity of MMP2 protein (PMID 18097624)
- Plant Extracts inhibits the reaction [Lipopolysaccharides results in increased expression of MMP2 protein] (PMID 27098997)
- Plant Extracts affects the expression of and affects the activity of MMP9 protein (PMID 18097624)
- Plant Extracts inhibits the reaction [Lipopolysaccharides results in increased expression of and results in increased activity of MMP9 protein] (PMID 27098997)
- Plant Extracts inhibits the reaction [Acetic Acid results in increased activity of MPO protein] (PMID 29518435)
- Plant Extracts inhibits the reaction [Cyclophosphamide results in increased activity of MPO protein] (PMID 25451569)
- Plant Extracts inhibits the reaction [Doxorubicin results in increased activity of MPO protein] (PMID 20146931)
- Plant Extracts inhibits the reaction [barium chloride results in increased expression of MT1 mRNA] (PMID 26732703)
- Plant Extracts inhibits the reaction [barium chloride results in increased expression of MT2A mRNA] (PMID 26732703)
- [Plant Extracts co-treated with Azoxymethane] results in decreased expression of MTOR mRNA (PMID 23996930)
- [Plant Extracts co-treated with Azoxymethane] results in decreased phosphorylation of MTOR protein (PMID 23996930)
- Plant Extracts inhibits the reaction [Ethanol results in increased expression of MYD88 protein] (PMID 22525864)
- Plant Extracts inhibits the reaction [Acetic Acid results in decreased expression of NFE2L2 mRNA] (PMID 29518435)
- Plant Extracts inhibits the reaction [Chlorpyrifos results in decreased expression of NFE2L2 mRNA] (PMID 31823260)
- Plant Extracts inhibits the reaction [[Diethylnitrosamine co-treated with Phenobarbital] results in decreased expression of NFE2L2 mRNA] (PMID 28414157)
- Plant Extracts inhibits the reaction [[Diethylnitrosamine co-treated with Phenobarbital] results in decreased expression of NFE2L2 protein] (PMID 28414157)
- Plant Extracts inhibits the reaction [Oxaliplatin results in increased expression of NFE2L2 mRNA] (PMID 30254294)
- Plant Extracts inhibits the reaction [Oxaliplatin results in increased expression of NFE2L2 protein] (PMID 30254294)
- Plant Extracts inhibits the reaction [sodium arsenite results in decreased expression of NFE2L2 mRNA] (PMID 26085057)
- Plant Extracts inhibits the reaction [Streptozocin affects the localization of NFE2L2 protein] (PMID 21799698)
- Plant Extracts promotes the reaction [Potassium Dichromate results in increased expression of NFE2L2 protein] (PMID 18548744)
- Plant Extracts results in increased expression of and results in increased activity of NFE2L2 protein (PMID 27166148)
- [Sodium Selenite co-treated with Plant Extracts] inhibits the reaction [sodium arsenite results in decreased expression of NFE2L2 mRNA] (PMID 26085057)
